Pathway figure: Positive regulatory signaling for Tfh differentiation
Paper: Regulators of Tfh Cell Differentiation. Gajendra M. Jogdand, et al. Front Immunol. 2016;7:520. PMC5120123, Figure 2
Possible Homo sapiens genes, matched automatically to the figure's text: TBK1, STAT3, FOXO1, ITCH, KLF2, BCL6, CXCR5, ICOS, IFNG, ASCL2, VAV1

Caption: Positive regulatory signaling for Tfh differentiation. The signaling through T cell receptor (TCR) and co-stimulatory molecule leads to the expression of LEF-1 and TCF-1 which binds with bcl-6 gene and upregulates expression of the master transcription factor BCL-6. The BCL-6 expression leads to upregulate the expression of Tfh cell surface molecules CXCR5, ICOS, and PD-1. Signaling through ICOS is spatiotemporal and involved in BCL-6 and IL-21 production. ICOS through FOXO-1 down-regulates KLF-2, which in turn cannot block BCL-6 and CXCR5 expression. ICOS also induces mTORc2 which leads to degradation of FOXO-1. Ubiquitin ligase Itch also helps in FOXO-1 degradation. Strong TCR and ICOS signaling is required for the recruitment of TBK-1, a new ICOS downstream pathway for Tfh differentiation. L-21 signaling through Vav1 activates c-Maf that is involved in IL-21 production and CXCR5 expression. IL-27 can directly induce IL-21 production. The CXCR5 expression is also upregulated by ASCL2 and NFAT2 binding to Cxcr5 gene. BCL-6 positively regulates CXCR5 expression by repressing the repressor miRNA-17–92.
